Data on one enzyme class from the literature (BRENDA) (part 17 of 18)
Reaction: Cyclizes part of a (1->4)-alpha-D-glucan chain by formation of a (1->4)-alpha-D-glucosidic bond

Application (continued):
- synthesis (enzymatic synthesis of salicin prodrugs by the reaction of cyclomaltodextrin glucanyltransferase from Bacillus macerans with cyclomaltohexaose and salicyl alcohol which gives a salicin as a major product and the reaction of Leuconostoc mesenteroides B-742CB dextransucrase with sucrose and salicyl alcohol which gives a isosalicin as the major product); Paenibacillus macerans [Yoon 2004]
- synthesis (enzyme achieves 47% conversion of an insoluble raw commercial corn starch into cyclodextrins with production of only beta- and gamma-cyclodextrins, in a ratio of 80%:20% in alkaline pH 9.0); Alkalihalobacillus pseudalcaliphilus [Atanasova 2011]
- synthesis (enzyme achieves 50.7% conversion of raw corn starch into 81.6% beta- and 18.4% gamma-cyclodextrins after 24 h enzyme reaction at 60°C and pH 8.0); Alkalihalobacillus pseudalcaliphilus [Kitayska 2011]
- synthesis (industrial strain E 192, industrial production of cyclodextrins); Niallia circulans [Bovetto 1992a]
- synthesis (manipulation of the enzyme by molecular imprinting to preferentially produce large-ring cyclodextrins, overview); Paenibacillus sp. [Kaulpiboon 2010a]
- synthesis (potential industrial application of this CGTase in processes in which thermal stability is required. This enzyme could be used after starch gelatinization without cooling the solution to temperatures lower than 60°C); Paenibacillus campinasensis [Alves-Prado 2006]
- synthesis (production of alpha-cyclodextrin. Cyclodextrins serve as molecular hosts, are used in the food industry for capturing and retaining flavors and are also used in the formulation of pharmaceuticals.); Niallia circulans [Tsuchiyama 1991]
- synthesis (strain 1011, Y195L and Y195V CGTases acquired better characteristics for industrial use); Bacillus sp. (in: Bacteria) [Nakamura 1994]
- synthesis (synthesis of a long carbohydrate chain alkyl glycoside catalyzed by CGTase, the equilibrium lays to 80% on the side of dodecyl-beta-D-maltooctaoside production when the enzyme from Bacillus macerans is used as biocatalyst, method evaluation, overview); Thermoanaerobacter sp. [Svensson 2009]
- synthesis (synthesis of cyclodextrins with multiple applications in the food, pharmaceutical, cosmetic, agricultural and chemical industries. Conditions used to produce cyclodextrins with cyclodextrin glycosyltransferase from Bacillus circulans DF 9R are optimized using experimental designs); Niallia circulans [Szerman 2007]
- synthesis (the CGTase-glyoxyl derivative allow the production of cyclodextrin at 85°C, giving twice the production rate compared to the free enzyme, 17.5% higher mass selectivity for beta-cyclodextrin and may help avoid microbial contamination. These characteristics are important considerations for the development of an industrial CD production continuous process); Thermoanaerobacter sp. [Tardioli 2006]
- synthesis (the enzyme can be applied in biotechnology for the production of cyclodextrins and oligosaccharides with novel properties); Streptococcus pyogenes, Xanthomonas campestris, Cytobacillus firmus, Thermoanaerobacter sp., Niallia circulans, Bacillus licheniformis, Paenibacillus macerans, Geobacillus stearothermophilus, Thermoanaerobacterium thermosulfurigenes, Thermococcus kodakarensis, Thermococcus sp., Xanthomonas axonopodis, Salipaludibacillus agaradhaerens, Evansella clarkii, Bacillus ohbensis, Bacillus sp. (in: Bacteria), Brevibacillus brevis, Klebsiella oxytoca, Nostoc sp. [Qi 2005]
- synthesis (the enzyme is used for cyclodextrin production, generation of a modified enzyme with increased alpha-cyclization specificity, overview); Paenibacillus macerans [Li 2009a]
- synthesis (the enzyme is useful for industrial production of cyclodextrins); Bacillus sp. (in: Bacteria) [Atanasova 2008]
- synthesis (the enzyme is useful for production of alpha-, beta-, and gamma-cyclodextrins from soluble starch); Paenibacillus macerans [Son 2008]
- synthesis (thermostable, useful for industrial utilization); Thermoanaerobacterium thermosulfurigenes, Thermoanaerobacter sp. [Tachibana 1999]
- synthesis (used in industrial applications); Bacillus autolyticus [Tomita 1993]
- synthesis the enzyme as membrane biocatalyst is applied for a direct cyclodextrin production; Alkalihalobacillus pseudalcaliphilus [Atanasova 2009]
- synthesis the enzyme is of interest for industrial cyclodextrin production; Niallia circulans [Vassileva 2007]

Enzyme: EC 2.4.1.19: cyclomaltodextrin glucanotransferase.
Names used:
- CGTase belongs to the glycoside hydrolase family 13 or alpha-amylase family; Thermoanaerobacter sp. [Fiedorowicz 2009]
- CGTase is a member of the glycoside hydrolase family 13, also known as the alpha-amylase family; Niallia circulans [Gaston 2009]
- CGTases are members of the largest family of glycoside hydrolases acting on starch and related alpha-glucans, glycoside hydrolase family 13; Brevibacillus brevis, Geobacillus stearothermophilus, Priestia megaterium, Klebsiella pneumoniae, Bacillus sp. (in: Bacteria), Bacillus licheniformis, Niallia circulans, Paenibacillus macerans, Thermoanaerobacterium thermosulfurigenes, Cytobacillus firmus, Thermoanaerobacter sp., Bacillus ohbensis, Paenibacillus illinoisensis, Paenibacillus sp., Alkalihalobacillus clausii, Anaerobranca gottschalkii, Evansella clarkii, Salipaludibacillus agaradhaerens, Paenibacillus campinasensis, Paenibacillus pabuli, Paenibacillus graminis [Leemhuis 2010]
- CGTases belong to the glycoside hydrolase family 13, alpha-amylase family; Paenibacillus pabuli [Jemli 2008]
- CGTases belong to the important alpha-amylase family, GH13; Paenibacillus macerans, Thermoanaerobacter sp. [Svensson 2009]
- the enzyme belongs to the glycoside hydrolase family 13; Paenibacillus sp. [Kaulpiboon 2010a]
- the enzyme belongs to the superfamily of glycoside hydrolases; Thermoanaerobacterium thermosulfurigenes [Kelly 2008a]
- the enzyme is a member of the GH13 family, also known as the alpha-amylase family1; Niallia circulans [Costa 2009]
- the enzyme is a member of the alpha-amylase family, family 13, of glycosyl hydrolases; Paenibacillus campinasensis [Alves-Prado 2007]
- 1,4-alpha-D-glucopyranosyl transferase; Bacillus sp. (in: Bacteria) [Kuo 2009]
- Akrilex C cyclodextrin glycosyltransferase (immobilized enzyme); Paenibacillus macerans [Ivony 1983]
- alpha-cgt; Paenibacillus macerans [Han 2017]
- alpha-CGTase; Niallia circulans, Paenibacillus macerans, Bacillus sp. (in: Bacteria), Bacillus sp. Y112 [Rimphanitchayakit 2005, Li 2010a, Li 2009b, Li 2013, Xie 2014, Chen 2015, Song 2014, Li 2017a, Chen 2017, Han 2017, Li 2016c]
- alpha-cyclodextrin glucanotransferase; Paenibacillus macerans [Yue 2013]
- alpha-cyclodextrin glucosyltransferase; Paenibacillus macerans [Li 2017a]
- alpha-cyclodextrin glycosyltransferase; Paenibacillus macerans, Bacillus sp. (in: Bacteria), Bacillus sp. Y112 [Li 2010a, Li 2009b, Li 2013, Xie 2014, Chen 2015, Song 2014, Chen 2017]
- beta-CGTase; Paenibacillus macerans, Bacillus sp. (in: Bacteria), Cytobacillus firmus, Niallia circulans, Priestia flexa, Bacillus sp. N-227, Thermoanaerobacter sp., Bacillus sp. ND1, Alkalihalobacillus pseudalcaliphilus [Rimphanitchayakit 2005, Atanasova 2008, Jung 2007, Go 2007, Jaitak 2009, Li 2016a, Li 2013, Shwetha 2017, Wang 2017, Schoeffer 2017, Ji 2020, Xia 2017, Upadhyay 2019, Zhang 2017, Li 2016c, Zhang 2018]
- beta-CGTase Paenibacillus sp. xw-6-66 cyclodextrin glycosyltransferase Paenibacillus sp. xw-6-66; Paenibacillus sp. [Li 2017b]
- beta-cyclodextrin glucanotransferase; Bacillus sp. (in: Bacteria), Cytobacillus firmus, Bacillus sp. ND1 [Jung 2007, Go 2007, Jaitak 2009, Upadhyay 2019]
- beta-cyclodextrin glucosyltransferase; Bacillus sp. N-227, Thermoanaerobacter sp. [Wang 2017, Ji 2020, Xia 2017]
- beta-cyclodextrin glycosyltransferase; Paenibacillus pabuli, Niallia circulans [Jemli 2007, Li 2013, Chen 2018]
- beta-cyclodextrinase; Priestia flexa [Shwetha 2017]
- C-CGTase; Weizmannia coagulans [Akimaru 1991]
- CD glucanotransferase; Thermoanaerobacter sp. [Amud 2008]
- CGT; Paenibacillus macerans, Bacillus sp. (in: Bacteria), Geobacillus stearothermophilus [Han 2013a, de la Horra 2018, Tao 2020]
- CGT13; uncultured Carboxydocella sp. [Ara 2015]
- CGT_TK; Thermococcus kodakarensis [Rashid 2002]
- CGTase; Anaerobranca gottschalkii, Niallia circulans, Thermoanaerobacterium thermosulfurigenes, Paenibacillus macerans, Paenibacillus campinasensis, Priestia megaterium, Thermoanaerobacter sp., Bacillus sp. (in: Bacteria), Paenibacillus pabuli, Paenibacillus graminis, Saccharomyces cerevisiae, Paenibacillus sp., Klebsiella pneumoniae, Thermococcus sp., Geobacillus stearothermophilus, Brevibacillus brevis, Bacillus licheniformis, Cytobacillus firmus, Bacillus ohbensis, Paenibacillus illinoisensis, Alkalihalobacillus clausii, Evansella clarkii, Salipaludibacillus agaradhaerens, Lysinibacillus sphaericus, Alkalihalobacillus lehensis, uncultured Carboxydocella sp., Bacillus cereus, Microbacterium terrae, Alkalihalobacillus alcalophilus, Paenibacillus sp. JK-12, Paenibacillus sp. JB-13, Bacillus sp. SK 13.002, Bacillus sp. G-825-6, Trichoderma viride, Alkalihalobacillus pseudalcaliphilus, Bacillus sp. Y112, Paenibacillus barengoltzii, Bacillus sp. DSM 2523, Parageobacillus thermoglucosidasius [Thiemann 2004, Rosso 2005, Leemhuis 2003, Kim 2005, Alves-Prado 2006, Vassileva 2007, Alves-Prado 2007, Pishtiyski 2008, Amud 2008, Atanasova 2008, Jemli 2007, Kelly 2008a, Vollu 2008, Shim 2007, Charoensakdi 2007, Kelly 2008b, Jemli 2008, Son 2008, Li 2009a, Kelly 2009, Li 2010a, Leemhuis 2010, Savergave 2008, Moriwaki 2009, Zhao 2008]
- CGTase; further papers [Svensson 2009, Kuo 2009, Fiedorowicz 2009, Lo 2009, Yoon 2009, Costa 2009, Gaston 2009, Zhekova 2008, Li 2009c, Kaulpiboon 2010a, Zhekova 2009, Goh 2012b, Yue 2013, Han 2013b, Wang 2016, Elbaz 2015, Rostinawati 2015, Schoeffer 2013, Ara 2015, Abdel-Naby 2015, Dura 2016, Huang 2014, Koo 2015, Lee 2013, Yu 2015]
- CGTase; further papers [Han 2020, Tao 2020, Rajput 2016, Tao 2019, Sonnendecker 2019a, Chen 2018, Li 2016b, Koh 2016, Gonzalez-Alfonso 2018, Lin 2016, Nazir 2018, Huang 2016, Sonnendecker 2017, Sonnendecker 2019b, Zhang 2018, Li 2020, Castillo 2018, M. Gholizadeh 2016, Jia 2018]
- cgtS; Bacillus sp. G-825-6 [Sonnendecker 2017]
- CGTse ET1; Geobacillus stearothermophilus [Lee 2002]
- cyclodextrin beta-glucanotransferase; Alkalihalobacillus lehensis [Elbaz 2015]

References:
[Ivony 1983] Ivony, K.; Szajani, B.; Seres, G. Immobilization of starch-degrading enzymes. I. A comparative study on soluble and immobilized cyclodextrin glycosyltransferase (1983), J. Appl. Biochem., 5, 158-164.
[Akimaru 1991] Akimaru, K.; Yagi, T.; Yamamoto, S. Purification and properties of Bacillus coagulans cyclomaltodextrin glucanotransferase (1991), J. Ferment. Bioeng., 71, 322-328.
[Bovetto 1992a] Bovetto, L.J.; Backer, D.P.; Villette, J.R.; Sicard, P.J.; Bouquelet, S.J.L. Cyclomaltodextrin glucanotransferase from Bacillus circulans E 192. I. Purification and characterization of the enzyme (1992), Biotechnol. Appl. Biochem., 15, 48-58.
[Tomita 1993] Tomita, K.; Kaneda, M.; Kawamura, K.; Nakanishi, K. Purification and properties of a cyclodextrin glucanotransferase from Bacillus autolyticus 11149 and selective formation of beta-cyclodextrin (1993), J. Ferment. Bioeng., 75, 89-92.
[Nakamura 1994] Nakamura, A.; Haga, K.; Yamane, K. Four aromatic residues in the active center of cyclodextrin glucanotransferase from alkalophilic Bacillus sp. 1011: effects of replacements on substrate binding and cyclization characteristics (1994), Biochemistry, 33, 9929-9936.
[Tachibana 1999] Tachibana, Y.; Kuramura, A.; Shirasaka, N.; Suzuki, Y.; Yamamoto, T.; Fujiwara, S.; Takagi, M.; Imanaka, T. Purification and characterization of an extremely thermostable cyclomaltodextrin glucanotransferase from a newly isolated hyperthermophilic archaeon, a Thermococcus sp (1999), Appl. Environ. Microbiol., 65, 1991-1997.
[Lee 2002] Lee, S.H.; Kim, Y.W.; Lee, S.; Auh, J.H.; Yoo, S.S.; Kim, T.J.; Kim, J.W.; Kim, S.T.; Rho, H.J.; Choi, J.H.; Kim, Y.B.; Park, K.H. Modulation of cyclizing activity and thermostability of cyclodextrin glucanotransferase and its application as an antistaling enzyme (2002), J. Agric. Food Chem., 50, 1411-1415.
[Rashid 2002] Rashid, N.; Cornista, J.; Ezaki, S.; Fukui, T.; Atomi, H.; Imanaka, T. Characterization of an archaeal cyclodextrin glucanotransferase with a novel C-terminal domain (2002), J. Bacteriol., 184, 777-784.
[Thiemann 2004] Thiemann, V.; Donges, C.; Prowe, S.G.; Sterner, R.; Antranikian, G. Characterisation of a thermoalkali-stable cyclodextrin glycosyltransferase from the anaerobic thermoalkaliphilic bacterium Anaerobranca gottschalkii (2004), Arch. Microbiol., 182, 226-235.
[Rosso 2005] Rosso, A.; Ferrarotti, S.; Miranda, M.V.; Krymkiewicz, N.; Nudel, B.C.; Cascone, O. Rapid affinity purification processes for cyclodextrin glycosyltransferase from Bacillus circulans (2005), Biotechnol. Lett., 27, 1171-1175.
[Yoon 2004] Yoon, S.H.; Bruce Fulton, D.; Robyt, J.F. Enzymatic synthesis of two salicin analogues by reaction of salicyl alcohol with Bacillus macerans cyclomaltodextrin glucanyltransferase and Leuconostoc mesenteroides B-742CB dextransucrase (2004), Carbohydr. Res., 339, 1517-1529.
[Rimphanitchayakit 2005] Rimphanitchayakit, V.; Tonozuka, T.; Sakano, Y. Construction of chimeric cyclodextrin glucanotransferases from Bacillus circulans A11 and Paenibacillus macerans IAM1243 and analysis of their product specificity (2005), Carbohydr. Res., 340, 2279-2289.
[Leemhuis 2003] Leemhuis, H.; Kragh, K.M.; Dijkstra, B.W.; Dijkhuizen, L. Engineering cyclodextrin glycosyltransferase into a starch hydrolase with a high exo-specificity (2003), J. Biotechnol., 103, 203-212.
[Tsuchiyama 1991] Tsuchiyama, Y.; Yamamoto, K.; Asou, T.; Okabe, M.; Yagi, Y.; Okamoto, R. A novel process of cyclodextrin production by use of specific adsorbents. Part I. Screening of specific adsorbents (1991), J. Ferment. Bioeng., 71, 407-412.
[Kim 2005] Kim, S.G.; Kweon, D.H.; Lee, D.H.; Park, Y.C.; Seo, J.H. Coexpression of folding accessory proteins for production of active cyclodextrin glycosyltransferase of Bacillus macerans in recombinant Escherichia coli (2005), Protein Expr. Purif., 41, 426-432.
[Alves-Prado 2006] Alves-Prado, H.F.; Gomes, E.; Da Silva, R. Evaluation of solid and submerged fermentations for the production of cyclodextrin glycosyltransferase by Paenibacillus campinasensis H69-3 and characterization of crude enzyme (2006), Appl. Biochem. Biotechnol., 129-132, 234-246.
[Qi 2005] Qi, Q.; Zimmermann, W. Cyclodextrin glucanotransferase: from gene to applications (2005), Appl. Microbiol. Biotechnol., 66, 475-485.
[Szerman 2007] Szerman, N.; Schroh, I.; Rossi, A.L.; Rosso, A.M.; Krymkiewicz, N.; Ferrarotti, S.A. Cyclodextrin production by cyclodextrin glycosyltransferase from Bacillus circulans DF 9R (2007), Biores. Technol., 98, 2886-2891.
[Tardioli 2006] Tardioli, P.W.; Zanin, G.M.; de Moraes, F.F. Characterization of Thermoanaerobacter cyclomaltodextrin glucanotransferase immobilized on glyoxyl-agarose (2006), Enzyme Microb. Technol., 39, 1270-1278.
[Vassileva 2007] Vassileva, A.; Atanasova, N.; Ivanova, V.; Dhulster, P.; Tonkova, A. Characterisation of cyclodextrin glucanotransferase from Bacillus circulans ATCC 21783 in terms of cyclodextrin production (2007), Ann. Microbiol., 57, 609-615.
[Alves-Prado 2007] Alves-Prado, H.F.; Gomes, E.; da Silva, R. Purification and characterization of a cyclomaltodextrin glucanotransferase from Paenibacillus campinasensis strain H69-3 (2007), Appl. Biochem. Biotechnol., 137-140, 41-55.
[Pishtiyski 2008] Pishtiyski, I.; Popova, V.; Zhekova, B. Characterization of cyclodextrin glucanotransferase produced by Bacillus megaterium (2008), Appl. Biochem. Biotechnol., 144, 263-272.
[Amud 2008] Amud, A.E.; da Silva, G.R.; Tardioli, P.W.; Soares, C.M.; Moraes, F.F.; Zanin, G.M. Methods and supports for immobilization and stabilization of cyclomaltodextrin glucanotransferase from Thermoanaerobacter (2008), Appl. Biochem. Biotechnol., 146, 189-201.
[Atanasova 2008] Atanasova, N.; Petrova, P.; Ivanova, V.; Yankov, D.; Vassileva, A.; Tonkova, A. Isolation of novel alkaliphilic Bacillus strains for cyclodextrin glucanotransferase production (2008), Appl. Biochem. Biotechnol., 149, 155-167.
[Jemli 2007] Jemli, S.; Ben Messaoud, E.; Ayadi-Zouari, D.; Naili, B.; Khemakhem, B.; Bejar, S. A beta-cyclodextrin glycosyltransferase from a newly isolated Paenibacillus pabuli US132 strain: purification, properties and potential use in bread-making (2007), Biochem. Eng. J., 34, 44-50.
[Kelly 2008a] Kelly, R.M.; Leemhuis, H.; Rozeboom, H.J.; van Oosterwijk, N.; Dijkstra, B.W.; Dijkhuizen, L. Elimination of competing hydrolysis and coupling side reactions of a cyclodextrin glucanotransferase by directed evolution (2008), Biochem. J., 413, 517-525.
[Jung 2007] Jung, S.; Kim, T.; Lee, K.; Lee, Y. Catalytic properties of beta -cyclodextrin glucanotransferase from alkalophilic Bacillus sp. BL-12 and intermolecular transglycosylation of stevioside (2007), Biotechnol. Bioprocess Eng., 12, 207-212.
[Vollu 2008] Vollu, R.E.; da Mota, F.F.; Gomes, E.A.; Seldin, L. Cyclodextrin production and genetic characterization of cyclodextrin glucanotranferase of Paenibacillus graminis (2008), Biotechnol. Lett., 30, 929-935.
[Shim 2007] Shim, J.H.; Seo, N.S.; Roh, S.A.; Kim, J.W.; Cha, H.; Park, K.H. Improved bread-baking process using Saccharomyces cerevisiae displayed with engineered cyclodextrin glucanotransferase (2007), J. Agric. Food Chem., 55, 4735-4740.
[Charoensakdi 2007] Charoensakdi, R.; Murakami, S.; Aoki, K.; Rimphanitchayakit, V.; Limpaseni, T. Cloning and expression of cyclodextrin glycosyltransferase gene from Paenibacillus sp. T16 isolated from hot spring soil in northern Thailand (2007), J. Biochem. Mol. Biol., 40, 333-340.
[Kelly 2008b] Kelly, R.M.; Leemhuis, H.; Gaetjen, L.; Dijkhuizen, L. Evolution toward small molecule inhibitor resistance affects native enzyme function and stability, generating acarbose-insensitive cyclodextrin glucanotransferase variants (2008), J. Biol. Chem., 283, 10727-10734.
[Jemli 2008] Jemli, S.; Ben Messaoud, E.; Ben Mabrouk, S.; Bejar, S. The cyclodextrin glycosyltransferase of Paenibacillus pabuli US132 strain: molecular characterization and overproduction of the recombinant enzyme (2008), J. Biomed. Biotechnol., 2008, 692573.
[Go 2007] Go, Y.H.; Kim, T.K.; Lee, K.W.; Lee, Y.H. Functional characteristics of cyclodextrin glucanotransferase from alkalophilic Bacillus sp. BL-31 highly specific for intermolecular transglycosylation of bioflavonoids (2007), J. Microbiol. Biotechnol., 17, 1550-1553.
[Son 2008] Son, Y.J.; Rha, C.S.; Park, Y.C.; Shin, S.Y.; Lee, Y.S.; Seo, J.H. Production of cyclodextrins in ultrafiltration membrane reactor containing cyclodextrin glycosyltransferase from Bacillus macerans (2008), J. Microbiol. Biotechnol., 18, 725-729.
[Li 2009a] Li, Z.; Zhang, J.; Wang, M.; Gu, Z.; Du, G.; Li, J.; Wu, J.; Chen, J. Mutations at subsite -3 in cyclodextrin glycosyltransferase from Paenibacillus macerans enhancing alpha-cyclodextrin specificity (2009), Appl. Microbiol. Biotechnol., 83, 483-490.
[Kelly 2009] Kelly, R.M.; Dijkhuizen, L.; Leemhuis, H. The evolution of cyclodextrin glucanotransferase product specificity (2009), Appl. Microbiol. Biotechnol., 84, 119-133.
[Li 2010a] Li, Z.; Gu, Z.; Wang, M.; Du, G.; Wu, J.; Chen, J. Delayed supplementation of glycine enhances extracellular secretion of the recombinant alpha-cyclodextrin glycosyltransferase in Escherichia coli (2010), Appl. Microbiol. Biotechnol., 85, 553-561.
[Leemhuis 2010] Leemhuis, H.; Kelly, R.M.; Dijkhuizen, L. Engineering of cyclodextrin glucanotransferases and the impact for biotechnological applications (2010), Appl. Microbiol. Biotechnol., 85, 823-835.
[Savergave 2008] Savergave, L.; Dhule, S.; Jogdand, V.; Nene, S.; Gadre, R. Production and single step purification of cyclodextrin glycosyltransferase from alkalophilic Bacillus firmus by ion exchange chromatography (2008), Biochem. Eng. J., 39, 510-515.
[Atanasova 2009] Atanasova, N.; Kitayska, T.; Yankov, D.; Safarikova, M.; Tonkova, A. Cyclodextrin glucanotransferase production by cell biocatalysts of alkaliphilic bacilli (2009), Biochem. Eng. J., 46, 278-285.
[Moriwaki 2009] Moriwaki, C.; Ferreira, L.; Rodella, J.; Matioli, G. A novel cyclodextrin glycosyltransferase from Bacillus sphaericus strain 41: production, characterization and catalytic properties (2009), Biochem. Eng. J., 48, 124-131.
[Zhao 2008] Zhao, H.; Naito, H.; Ueda, Y.; Okada, K.; Sadagane, K.; Izumi, M.; Nakajima, S.; Baba, N. Cyclomaltodextrin glucanotransferase-catalyzed transglycosylation from dextrin to alkanol maltosides (2008), Biosci. Biotechnol. Biochem., 72, 3006-3010.
[Svensson 2009] Svensson, D.; Ulvenlund, S.; Adlercreutz, P. Efficient synthesis of a long carbohydrate chain alkyl glycoside catalyzed by cyclodextrin glycosyltransferase (CGTase) (2009), Biotechnol. Bioeng., 104, 854-861.
[Jaitak 2009] Jaitak, V.; Kaul, V.K.; Bandna, V.K.; Kumar, N.; Singh, B.; Savergave, L.S.; Jogdand, V.V.; Nene, S. Simple and efficient enzymatic transglycosylation of stevioside by beta-cyclodextrin glucanotransferase from Bacillus firmus (2009), Biotechnol. Lett., 31, 1415-1420.
[Kuo 2009] Kuo, C.C.; Lin, C.A.; Chen, J.Y.; Lin, M.T.; Duan, K.J. Production of cyclodextrin glucanotransferase from an alkalophilic Bacillus sp. by pH-stat fed-batch fermentation (2009), Biotechnol. Lett., 31, 1723-1727.
[Fiedorowicz 2009] Fiedorowicz, M.; Khachatryan, G.; Konieczna-Molenda, A.; Tomasik, P. Formation of cyclodextrins with cyclodextrin glucosyltransferase stimulated with polarized light (2009), Biotechnol. Prog., 25, 147-150.
[Lo 2009] Lo, P.; Tan, C.; Hassan, O.; Ahmad, A.; Mahadi, N.; Illias, R. Improvement of excretory overexpression for Bacillus sp. G1 cyclodextrin glucanotransferase (CGTase) in recombinant Escherichia coli through medium optimization (2009), Biotechnology, 8, 184-193.
[Yoon 2009] Yoon, S.H.; Bruce Fulton, D.; Robyt, J.F. Synthesis of dopamine and L-DOPA-alpha-glycosides by reaction with cyclomaltohexaose catalyzed by cyclomaltodextrin glucanyltransferase (2009), Carbohydr. Res., 344, 2349-2356.
[Costa 2009] Costa, H.; del Canto, S.; Ferrarotti, S.; de Jimenez Bonino, M.B. Structure-function relationship in cyclodextrin glycosyltransferase from Bacillus circulans DF 9R (2009), Carbohydr. Res., 344, 74-79.
[Gaston 2009] Gaston, J.; Szerman, N.; Costa, H.; Krymkiewicz, N.; Ferrarotti, S. Cyclodextrin glycosyltransferase from Bacillus circulans DF 9R: activity and kinetic studies (2009), Enzyme Microb. Technol., 45, 36-41.
[Zhekova 2008] Zhekova, B.; Pishtiyski, I.; Stanchev, V. Investigation on cyclodextrin production with cyclodextrin glucanotransferase from Bacillus megaterium (2008), Food Technol. Biotechnol., 46, 328-334.
[Li 2009b] Li, Z.F.; Li, B.; Liu, Z.G.; Wang, M.; Gu, Z.B.; Du, G.C.; Wu, J.; Chen, J. Calcium leads to further increase in glycine-enhanced extracellular secretion of recombinant alpha-cyclodextrin glycosyltransferase in Escherichia coli (2009), J. Agric. Food Chem., 57, 6231-6237.
[Li 2009c] Li, Z.F.; Zhang, J.Y.; Sun, Q.; Wang, M.; Gu, Z.B.; Du, G.C.; Wu, J.; Chen, J. Mutations of lysine 47 in cyclodextrin glycosyltransferase from Paenibacillus macerans enhance beta-cyclodextrin specificity (2009), J. Agric. Food Chem., 57, 8386-8391.
[Kaulpiboon 2010a] Kaulpiboon, J.; Pongsawasdi, P.; Zimmermann, W. Altered product specificity of a cyclodextrin glycosyltransferase by molecular imprinting with cyclomaltododecaose (2010), J. Mol. Recognit., 23, 480-485.
[Zhekova 2009] Zhekova, B.; Dobrev, G.; Stanchev, V.; Pishtiyski, I. Approaches for yield increase of ?-cyclodextrin formed by cyclodextrin glucanotransferase from Bacillus megaterium (2009), World J. Microbiol. Biotechnol., 25, 1043-1049.
[Kitayska 2011] Kitayska, T.; Petrova, P.; Ivanova, V.; Tonkova, A.I. Purification and properties of a new thermostable cyclodextrin glucanotransferase from Bacillus pseudalcaliphilus 8SB (2011), Appl. Biochem. Biotechnol., 165, 1285-1295.
[Han 2013a] Han, R.; Liu, L.; Shin, H.D.; Chen, R.R.; Du, G.; Chen, J. Site-saturation engineering of lysine 47 in cyclodextrin glycosyltransferase from Paenibacillus macerans to enhance substrate specificity towards maltodextrin for enzymatic synthesis of 2-O-D-glucopyranosyl-L-ascorbic acid (AA-2G) (2013), Appl. Microbiol. Biotechnol., 97, 5851-5860.
[Atanasova 2011] Atanasova, N.; Kitayska, T.; Bojadjieva, I.; Yankov, D.; Tonkova, A. A novel cyclodextrin glucanotransferase from alkaliphilic Bacillus pseudalcaliphilus 20RF: purification and properties (2011), Process Biochem., 46, 116-122.
[Goh 2012b] Goh, P.; Illias, R.; Goh, K. Domain replacement to elucidate the role of B domain in CGTase thermostability and activity (2012), Process Biochem., 47, 2123-2130.
[Yue 2013] Yue, Y.; Liu, S.; Li, H.; Song, B.; Xie, T.; Sun, Y.; Chao, Y.; Qian, S. Crystallization and preliminary X-ray diffraction studies of Tyr167His mutant alpha-cyclodextrin glucanotransferase from Bacillus macerans (2013), Acta Crystallogr. Sect. F, 69, 1186-1189.
[Han 2013b] Han, R.; Liu, L.; Shin, H.; Chen, R.; Li, J.; Du, G.; Chen, J. Systems engineering of tyrosine 195, tyrosine 260, and glutamine 265 in cyclodextrin glycosyltransferase from Paenibacillus macerans to enhance maltodextrin specificity for 2-O-D-glucopyranosyl-L-ascorbic acid synthesis (2013), Appl. Environ. Microbiol., 79, 672-677.
[Wang 2016] Wang, L.; Duan, X.; Wu, J. Enhancing the alpha-cyclodextrin specificity of cyclodextrin glycosyltransferase from Paenibacillus macerans by mutagenesis masking the subsite -7 (2016), Appl. Environ. Microbiol., 82, 2247-2255.
[Elbaz 2015] Elbaz, A.F.; Sobhi, A.; ElMekawy, A. Purification and characterization of cyclodextrin beta-glucanotransferase from novel alkalophilic bacilli (2015), Bioprocess Biosyst. Eng., 38, 767-776.
[Rostinawati 2015] Rostinawati, T.; Riani, C.; Elfahmi, E.; Sumirtapura, Y.; Retnoningrum, D. Y93F substitution of cyclodextrin glucanotransferase from Bacillus sp. A2-5a and its enzyme characterization (2015), Biotechnology, 14, 181-187.
[Schoeffer 2013] Schoeffer, J.d.a..N.; Klein, M.P.; Rodrigues, R.C.; Hertz, P.F. Continuous production of beta-cyclodextrin from starch by highly stable cyclodextrin glycosyltransferase immobilized on chitosan (2013), Carbohydr. Polym., 98, 1311-1316.
[Ara 2015] Ara, K.Z.; Lundemo, P.; Fridjonsson, O.H.; Hreggvidsson, G.O.; Adlercreutz, P.; Karlsson, E.N. A CGTase with high coupling activity using gamma-cyclodextrin isolated from a novel strain clustering under the genus Carboxydocella (2015), Glycobiology, 25, 514-523.
[Abdel-Naby 2015] Abdel-Naby, M.A.; Fouad, A.A.; El-Refai, H.A. Catalytic and thermodynamic properties of glycosylated Bacillus cereus cyclodextrin glycosyltransferase (2015), Int. J. Biol. Macromol., 76, 132-137.
[Li 2016a] Li, Z.; Huang, M.; Gu, Z.; Holler, T.P.; Cheng, L.; Hong, Y.; Li, C. Asp577 mutations enhance the catalytic efficiency of cyclodextrin glycosyltransferase from Bacillus circulans (2016), Int. J. Biol. Macromol., 83, 111-116.
[Dura 2016] Dura, A.; Rosell, C.M. Physico-chemical properties of corn starch modified with cyclodextrin glycosyltransferase (2016), Int. J. Biol. Macromol., 87, 466-472.
[Li 2013] Li, C.; Ban, X.; Gu, Z.; Li, Z. Calcium ion contribution to thermostability of cyclodextrin glycosyltransferase is closely related to calcium-binding site CaIII (2013), J. Agric. Food Chem., 61, 8836-8841.
[Huang 2014] Huang, M.; Li, C.; Gu, Z.; Cheng, L.; Hong, Y.; Li, Z. Mutations in cyclodextrin glycosyltransferase from Bacillus circulans enhance beta-cyclization activity and beta-cyclodextrin production (2014), J. Agric. Food Chem., 62, 11209-11214.
[Xie 2014] Xie, T.; Hou, Y.; Li, D.; Yue, Y.; Qian, S.; Chao, Y. Structural basis of a mutant Y195I alpha-cyclodextrin glycosyltransferase with switched product specificity from alpha-cyclodextrin to beta-/gamma-cyclodextrin (2014), J. Biotechnol., 182-183, 92-96.
[Chen 2015] Chen, F.; Xie, T.; Yue, Y.; Qian, S.; Chao, Y.; Pei, J. Molecular dynamic analysis of mutant Y195I alpha-cyclodextrin glycosyltransferase with switched product specificity from alpha-cyclodextrin to beta-cyclodextrin (2015), J. Mol. Model., 21, 208.
[Song 2014] Song, B.; Yue, Y.; Xie, T.; Qian, S.; Chao, Y. Mutation of tyrosine167histidine at remote substrate binding subsite -6 in alpha-cyclodextrin glycosyltransferase enhancing alpha-cyclodextrin specificity by directed evolution (2014), Mol. Biotechnol., 56, 232-239.
[Koo 2015] Koo, Y.; Lee, H.; Jeon, H.; Choi, H.; Choung, W.; Shim, J. Development and characterization of cyclodextrin glucanotransferase as a maltoheptaose-producing enzyme using site-directed mutagenesis (2015), Protein Eng. Des. Sel., 28, 531-537.
[Lee 2013] Lee, Y.; Zhou, Y.; Park, D.; Chang, J.; Choi, Y. beta-Cyclodextrin production by the cyclodextrin glucanotransferase from Paenibacillus illinoisensis ZY-08: Cloning, purification, and properties (2013), World J. Microbiol. Biotechnol., 29, 865-873.
[Yu 2015] Yu, X.; Yang, J.; Li, B.; Yuan, H. High efficiency transformation of stevioside into a single mono-glycosylated product using a cyclodextrin glucanotransferase from Paenibacillus sp. CGMCC 5316 (2015), World J. Microbiol. Biotechnol., 31, 1983-1991.
[Shwetha 2017] Shwetha, V.; More, S.; Uday, M. Screening, optimization and production of a novel beta-cyclodextrinase by Bacillus flexus MSBC 2 (2017), Curr. Trends Biotechnol. Pharm., 11, 136-143 .
[de la Horra 2018] de la Horra, A.; Steffolani, E.; Barrera, G.; Ribotta, P.; Leon, A. The role of cyclodextrinase and glucose oxidase in obtaining gluten-free laminated baked products (2018), Eur. Food Res. Technol., 244, 1341-1351 .
[Wang 2017] Wang, H.; Zhou, W.; Li, H.; Rie, B.; Piao, C. Improved activity of beta-cyclodextrin glycosyltransferase from Bacillus sp. N-227 via mutagenesis of the conserved residues (2017), 3 Biotech, 7, 149 .
[Li 2017a] Li, Y.; Liu, J.; Wang, Y.; Liu, B.; Xie, X.; Jia, R.; Li, C.; Li, Z. A two-stage temperature control strategy enhances extracellular secretion of recombinant alpha-cyclodextrin glucosyltransferase in Escherichia coli (2017), AMB Express, 7, 165 .
[Han 2020] Han, R.; Ni, J.; Zhou, J.; Dong, J.; Xu, G.; Ni, Y. Engineering of cyclodextrin glycosyltransferase reveals pH-regulated mechanism of enhanced long-chain glycosylated sophoricoside specificity (2020), Appl. Environ. Microbiol., 86, e00004-20 .
[Tao 2020] Tao, X.; Su, L.; Wang, L.; Chen, X.; Wu, J. Improved production of cyclodextrin glycosyltransferase from Bacillus stearothermophilus NO2 in Escherichia coli via directed evolution (2020), Appl. Microbiol. Biotechnol., 104, 173-185 .
[Rajput 2016] Rajput, K.N.; Patel, K.C.; Trivedi, U.B. beta-Cyclodextrin production by cyclodextrin glucanotransferase from an alkaliphile Microbacterium terrae KNR 9 using different starch substrates (2016), Biotechnol. Res. Int., 2016, 2034359 .
[Schoeffer 2017] Schoeffer, J.D.N.; Matte, C.R.; Charqueiro, D.S.; de Menezes, E.W.; Costa, T.M.H.; Benvenutti, E.V.; Rodrigues, R.C.; Hertz, P.F. Effects of immobilization, pH and reaction time in the modulation of alpha-, beta- or gamma-cyclodextrins production by cyclodextrin glycosyltransferase Batch and continuous process (2017), Carbohydr. Polym., 169, 41-49 .
[Ji 2020] Ji, H.; Bai, Y.; Li, X.; Zheng, D.; Shen, Y.; Jin, Z. Structural and property characterization of corn starch modified by cyclodextrin glycosyltransferase and specific cyclodextrinase (2020), Carbohydr. Polym., 237, 116137 .
[Tao 2019] Tao, X.; Su, L.; Wu, J. Current studies on the enzymatic preparation 2-O-alpha-D-glucopyranosyl-L-ascorbic acid with cyclodextrin glycosyltransferase (2019), Crit. Rev. Biotechnol., 39, 249-257 .
[Sonnendecker 2019a] Sonnendecker, C.; Zimmermann, W. Domain shuffling of cyclodextrin glucanotransferases for tailored product specificity and thermal stability (2019), FEBS Open Bio, 9, 384-395 .
[Chen 2018] Chen, S.; Li, Z.; Gu, Z.; Hong, Y.; Cheng, L.; Holler, T.P.; Li, C. Leu600 mutations decrease product inhibition of the beta-cyclodextrin glycosyltransferase from Bacillus circulans STB01 (2018), Int. J. Biol. Macromol., 115, 1194-1201 .
[Li 2016b] Li, Z.; Huang, M.; Gu, Z.; Holler, T.; Cheng, L.; Hong, Y.; Li, C. Asp577 mutations enhance the catalytic efficiency of cyclodextrin glycosyltransferase from Bacillus circulans (2016), Int. J. Biol. Macromol., 83, 111-116 .
[Koh 2016] Koh, D.W.; Park, M.O.; Choi, S.W.; Lee, B.H.; Yoo, S.H. Efficient biocatalytic production of cyclodextrins by combined action of amylosucrase and cyclodextrin glucanotransferase (2016), J. Agric. Food Chem., 64, 4371-4375 .
[Xia 2017] Xia, L.; Bai, Y.; Mu, W.; Wang, J.; Xu, X.; Jin, Z. Efficient synthesis of glucosyl-beta-cyclodextrin from maltodextrins by combined action of cyclodextrin glucosyltransferase and amyloglucosidase (2017), J. Agric. Food Chem., 65, 6023-6029 .
[Gonzalez-Alfonso 2018] Gonzalez-Alfonso, J.L.; Leemans, L.; Poveda, A.; Jimenez-Barbero, J.; Ballesteros, A.O.; Plou, F.J. Efficient alpha-glucosylation of epigallocatechin gallate catalyzed by cyclodextrin glucanotransferase from Thermoanaerobacter species (2018), J. Agric. Food Chem., 66, 7402-7408 .
[Upadhyay 2019] Upadhyay, D.; Sharma, S.; Shrivastava, D.; Kulshreshtha, N.M. Production and characterization of beta-cyclodextrin glucanotransferase from Bacillus sp. ND1 (2019), J. Basic Microbiol., 59, 192-205 .
[Chen 2017] Chen, X.; Huang, L.; Sun, J.; Liu, J.; Wang, W.; Sun, M.; Hao, J. Production and characterization of a new alpha-cyclodextrin glycosyltransferase from a marine strain of Bacillus sp. Y112 (2017), J. Biobased Mat. Bioenergy, 11, 236-241 .
[Lin 2016] Lin, Y.; Show, P.; Yap, Y.; Ariff, A.; Mohammad Annuar, M.; Lai, O.; Tang, T.; Juan, J.; Ling, T. Production of gamma-cyclodextrin by Bacillus cereus cyclodextrin glycosyltransferase using extractive bioconversion in polymer-salt aqueous two-phase system (2016), J. Biosci. Bioeng., 121, 692-696 .
[Zhang 2017] Zhang, J.; Zhang, Y.; Li, M. High-level secretion and characterization of cyclodextrin glycosyltransferase in recombinant Komagataella phaffii (2017), J. Biotechnol., 259, 126-134 .
[Nazir 2018] Nazir, S.; Sulistyo, J.; Hashmi, M.; Ho, A.; Khan, M. Enzymatic synthesis of polyphenol glycosides catalyzed by transglycosylation reaction of cyclodextrin glucanotransferase derived from Trichoderma viride (2018), J. Food Sci. Technol., 55, 3026-3034 .
[Han 2017] Han, R.; Ge, B.; Jiang, M.; Xu, G.; Dong, J.; Ni, Y. High production of genistein diglucoside derivative using cyclodextrin glycosyltransferase from Paenibacillus macerans (2017), J. Ind. Microbiol. Biotechnol., 44, 1343-1354 .
[Li 2016c] Li, C.; Xu, Q.; Gu, Z.; Chen, S.; Wu, J.; Hong, Y.; Cheng, L.; Li, Z. Cyclodextrin glycosyltransferase variants experience different modes of product inhibition (2016), J. Mol. Catal. B, 133, 203-210 .
[Huang 2016] Huang, M.; Ren, J.; Li, C.; Gu, Z.; Hong, Y.; Cheng, L.; Li, Z. Double mutations enhance beta-cyclization activity of cyclodextrin glycosyltransferase from Bacillus circulans (2016), J. Mol. Catal. B, 133, S100-S105 .
[Sonnendecker 2017] Sonnendecker, C.; Wei, R.; Kurze, E.; Wang, J.; Oeser, T.; Zimmermann, W. Efficient extracellular recombinant production and purification of a Bacillus cyclodextrin glucanotransferase in Escherichia coli (2017), Microb. Cell Fact., 16, 87 .
[Sonnendecker 2019b] Sonnendecker, C.; Melzer, S.; Zimmermann, W. Engineered cyclodextrin glucanotransferases from Bacillus sp. G-825-6 produce large-ring cyclodextrins with high specificity (2019), MicrobiologyOpen, 8, e00757 .
[Zhang 2018] Zhang, J.; Li, M.; Zhang, Y. Enhancing the thermostability of recombinant cyclodextrin glucanotransferase via optimized stabilizer (2018), Process Biochem., 67, 64-70 .
[Li 2020] Li, X.; Sun, J.; Wang, W.; Guo, J.; Song, K.; Hao, J. Site-saturation mutagenesis of proline 176 in cyclodextrin glucosyltransferase from Bacillus sp. Y112 effects product specificity and enzymatic properties (2020), Process Biochem., 94, 180-189 .
[Castillo 2018] Castillo, J.; Caminata Landriel, S.; Sanchez Costa, M.; Taboga, O.A.; Berenguer, J.; Hidalgo, A.; Ferrarotti, S.A.; Costa, H. A single mutation in cyclodextrin glycosyltransferase from Paenibacillus barengoltzii changes cyclodextrin and maltooligosaccharides production (2018), Protein Eng. Des. Sel., 31, 399-407 .
[Li 2017b] Li, Y.; Wei, L.; Zhu, Z.; Li, S.; Wang, J.; Xin, Q.; Wang, H.; Lu, F.; Qin, H. Rational design to change product specificities and thermostability of cyclodextrin glycosyltransferase from Paenibacillus sp. (2017), RSC Adv., 7, 13726-13732 .
[M. Gholizadeh 2016] M. Gholizadeh, H.; Khesali Aghtaei, H.; Sanjari, S.; Vahabzadeh, F. Bacillus sp. DSM 2523 entrapped within chitosan beads used as the whole cell biocatalyst for the production of cyclodextrin glucanotransferase in a fluidized bed bioreactor (2016), Starch Staerke, 68, 989-998 .
[Jia 2018] Jia, X.; Ye, X.; Chen, J.; Lin, X.; Vasseur, L.; You, M. Purification and biochemical characterization of a cyclodextrin glycosyltransferase from Geobacillus thermoglucosidans CHB1 (2018), Starch Staerke, 70, 1700016 .